Organism: Escherichia coli K-12 MG1655
Location: Cytoplasm (Probable)
General function: Involved in transporter activity
Specific function: The phosphoenolpyruvate-dependent sugar phosphotransferase system (sugar PTS), a major carbohydrate active -transport system, catalyzes the phosphorylation of incoming sugar substrates concomitantly with their translocation across the cell membrane

Pathways
Amino sugar and nucleotide sugar metabolism (ec00520); Ascorbate and aldarate metabolism (ec00053); Fructose and mannose metabolism (ec00051); Galactose metabolism (ec00052); Glycolysis / Gluconeogenesis (ec00010); Metabolic pathways (eco01100); Microbial metabolism in diverse environments (ec01120); Pentose phosphate pathway (ec00030); Starch and sucrose metabolism (ec00500)

Reactions
Protein N(pi)-phospho-L-histidine + Sugar <=> Protein histidine + Sugar phosphate (R03076)
Protein EIIA N(pi)-phospho-L-histidine + protein EIIB => protein EIIA + protein EIIB N(pi)-phospho-L-histidine/cysteine

Gene Ontology
Component: cell part; integral to membrane; intrinsic to membrane; membrane part
Function: carbohydrate transmembrane transporter activity; cation transmembrane transporter activity; cation:sugar symporter activity; ion transmembrane transporter activity; protein-N(PI)-phosphohistidine-sugar phosphotransferase activity; solute:cation symporter activity; substrate-specific transmembrane transporter activity; sugar:hydrogen symporter activity; transmembrane transporter activity; transporter activity
Process: carbohydrate transport; establishment of localization; phosphoenolpyruvate-dependent sugar phosphotransferase system; transport

References
PMID 9278503, PMID 16738553, PMID 8396120, PMID 8346018, PMID 8019415

Protein: Fructose-like phosphotransferase enzyme IIA component (frvA, b3900, UniProt P32155); also called PTS system fructose-like EIIA component